Caption: Trafficking itinerary of APP and BACE1. A schematic diagram of the trafficking itinerary of APP and BACE1. Both proteins have very similar itinerary and can be found in compartments of the exocytic pathway and endocytic pathway. Locations of general components of membrane traffic known to affect APP/BACE1 traffic, such as gamma-ear-containing ARF-binding (GGA) proteins and the retromer complex are also shown. Although presenilins are largely localized to the ER-Golgi region at steady state, these and other components of the γ-secretase complex also have widespread presence. Note that this is a general scheme which does not include detail depiction of neuronal domains such as axons and dendrites. Dark arrows indicate exocytic or anterograde transport and white arrow endocytic or retrograde trafficking. ER, endoplasmic reticulum; ERGIC, ER-Golgi intermediate compartment; TGN, trans-Golgi network; EE, early endosome; RE, recycling endosome; LE, late endosome; L, lysosome.
Paper: Neuronal protein trafficking associated with Alzheimer disease. Bor Luen Tang. Cell Adh Migr. 2009 Jan-Mar;3(1):118-128. PMC2675158, F2
Pathway figure: Trafficking itinerary of APP and BACE1
